4-hydoxytryptamine 4-phosphate (cpd32687) in ModelSEED biochemistry

formula C10H12N2O4P, charge -1, mass 255.19; SMILES [NH3+]CCc1c[nH]c2cccc(OP(=O)([O-])[O-])c12; InChIKey IKQGYCWFBVEAKF-UHFFFAOYSA-M

Synonyms: 3-(2-azaniumylethyl)-1H-indol-4-yl phosphate; 4-hydoxytryptamine phosphate(1-); norbaeocystin

MetaCyc CPD-20577; ChEBI 139070

Formed in:
- ATP + 4-hydroxytryptamine <=> ADP + H+ + 4-hydoxytryptamine 4-phosphate (rxn44986, EC 2.7.1.222)
Consumed in:
- 2 S-Adenosyl-L-methionine + 4-hydoxytryptamine 4-phosphate <=> 2 S-Adenosyl-homocysteine + 2 H+ + Psilocybin (rxn43621, EC 2.1.1.345)
- S-Adenosyl-L-methionine + 4-hydoxytryptamine 4-phosphate <=> S-Adenosyl-homocysteine + H+ + 4-hydroxy-N-methyltryptamine 4-phosphate (rxn48211)